MNXR142721: Diacylglycerol kinase

Reaction: 50 ATP + 1,2-Daicylglycerol (Saureus) = 50 ADP + Phosphatidate (Saureus)
Not balanced or not checked.
Compounds:
- ATP (MNXM3; chebi:30616), C10H12N5O13P3, charge -4, SMILES NC1=NC=NC2=C1N=CN2[C@@H]1O[C@H](COP(=O)([O-])OP(=O)([O-])OP(=O)([O-])[O-])[C@@H](O)[C@H]1O
- 1,2-Daicylglycerol (Saureus) (MNXM91042; biggM:12dgr_SA)
- ADP (MNXM40333; chebi:456216), C10H12N5O10P2, charge -3, SMILES NC1=NC=NC2=C1N=CN2[C@@H]1O[C@H](COP(=O)([O-])OP(=O)([O-])[O-])[C@@H](O)[C@H]1O
- Phosphatidate (Saureus) (MNXM91010; biggM:pa_SA)

The same reaction in each source database:
- BiGG DAGK_SA (Diacylglycerol kinase): ADP C10H12N5O10P2 + H+ + 0.02 Phosphatidate (Saureus) = ATP C10H12N5O13P3 + 0.02 1,2-Daicylglycerol (Saureus)
- ModelSEED rxn10858 (Diacylglycerol kinase; DAGK_SA): ATP + 0.02 1,2-Daicylglycerol (Saureus) = ADP + H+ + 0.02 phosphatidate (Saureus)
